E3 ubiquitin-protein ligase UBR1 (gene UBR1, UniProt Q8IWV7, HMDBP09268, locus 15q13); also called N-recognin-1, Ubiquitin-protein ligase E3-alpha-1, Ubiquitin-protein ligase E3-alpha-I

Organism: Homo sapiens
Type: enzyme
EC: 2.3.2.27
Location: Cytoplasm; cytosol
General function: Involved in protein catabolic process
Specific function: E3 ubiquitin-protein ligase which is a component of the N-end rule pathway. Recognizes and binds to proteins bearing specific N-terminal residues that are destabilizing according to the N-end rule, leading to their ubiquitination and subsequent degradation. May be involved in pancreatic homeostasis. Binds leucine and is a negative regulator of the leucine-mTOR signaling pathway, thereby controlling cell growth
Domains: ClpS (PF02617), zf-UBR (PF02207)

Associated metabolites:
Adenosine monophosphate; Pyrophosphate; Adenosine triphosphate; Phosphate

Gene Ontology:
Function: cation binding; small conjugating protein ligase activity; ubiquitin-protein ligase activity; acid-amino acid ligase activity; ligase activity, forming carbon-nitrogen bonds; ligase activity; zinc ion binding; transition metal ion binding; catalytic activity; binding; metal ion binding; ion binding
Process: metabolic process; catabolic process; macromolecule catabolic process; protein catabolic process

References:
PMID 14702039, PMID 15489334, PMID 19690332, PMID 18691976, PMID 19369195, PMID 15302935, PMID 17525332, PMID 17974005, PMID 15548684, PMID 12434312, PMID 9653112, PMID 15317757, PMID 20298436, PMID 16311597